Regulon: LiuR regulon
Species: Shewanella sp MR-4
Database: RegPrecise 3
Biological process: Branched-chain amino acid degradation
Regulator family: MerR
Regulator locus tag: Shewmr4_2321
Regulog: LiuR - Shewanellaceae
Regulator type: Transcription factor
Regulation mode: repressor
Size: 29 genes in 9 operons
Method: comparative genomics reconstruction; positions are relative to the first gene's start codon

Regulated operons:
Operon gltB-gltD
  Site: GTTAACGTTAACGTCAAG at -188 (score 5.7)
  gltB (Shewmr4_2872): glutamate synthase, large subunit
  gltD (Shewmr4_2873): glutamate synthase, small subunit
Operon bkdA1-bkdA2-bkdB
  Site: GTTTACGTTAACGTAATG at -90 (score 6.2)
  bkdA1 (Shewmr4_2028): 3-methyl-2-oxobutanoate dehydrogenase complex, E1 component, alpha subunit
  bkdA2 (Shewmr4_2027): 3-methyl-2-oxobutanoate dehydrogenase complex, E1 component, beta subuni
  bkdB (Shewmr4_2026): 3-methyl-2-oxobutanoate dehydrogenase complex, E2 component
Operon ldh
  Site: CCTTACGTTTACGTAAAG at -171 (score 6)
  ldh (Shewmr4_1598): leucine dehydrogenase
Operon aceB-Shewmr4_2766
  Site: GTTTACGTAAACGTAATA at -524 (score 5.7)
  aceB (Shewmr4_2767): malate synthase A
  Shewmr4_2766: isocitrate lyase
Operon thrA-thrB-thrC
  Site: CATTACGTTTACGTCAAC at -373 (score 5.7)
  thrA (Shewmr4_1138): aspartate kinase
  thrB (Shewmr4_1139): homoserine kinase
  thrC (Shewmr4_1140): threonine synthase
Operon liuR-liuA-liuB-liuC-liuD-liuE-liuF-liuG
  Site: CTTTACCTTTACGTAAAC at -59 (score 6)
  liuR (Shewmr4_2321): branched chain amino acid metabolism regulator, MerR family
  liuA (Shewmr4_2322): isovaleryl-CoA dehydrogenase
  liuB (Shewmr4_2323): 3-methylcrotonyl CoA carboxylase, beta subunit
  liuC (Shewmr4_2324): methylglutaconyl-CoA hydratase
  liuD (Shewmr4_2325): methylcrotonyl-CoA carboxylase, biotin-containing subunit
  liuE (Shewmr4_2326): hydroxymethylglutaryl-CoA lyase
  liuF (Shewmr4_2327): acetyl-CoA:acetoacetate-CoA transferase, beta subunit
  liuG (Shewmr4_2328): acetyl-CoA:acetoacetate-CoA transferase, alpha subunit
Operon ivdA-ivdB-ivdC-ivdD-ivdE-ivdF-ivdG
  Site: CTTTACGTTCGCGTAAAC at -96 (score 5.9)
  ivdA (Shewmr4_2597): 3-ketoacyl-CoA thiolase
  ivdB (Shewmr4_2596): methylmalonate-semialdehyde dehydrogenase
  ivdC (Shewmr4_2595): branched-chain acyl-CoA dehydrogenase
  ivdD (Shewmr4_2594): enoyl-CoA hydratase
  ivdE (Shewmr4_2593): 3-hydroxyisobutyryl-CoA hydrolase
  ivdF (Shewmr4_2592): 3-hydroxyisobutyrate dehydrogenase
  ivdG (Shewmr4_2591): 3-hydroxyacyl-CoA dehydrogenase
Operon tyrR
  Site: TTTTACGTTTGCGTAAAC at -137 (score 5.7)
  tyrR (Shewmr4_2605): aromatic amino acid biosynthesis/transport transciptional regulator
Operon etfB-etfA
  Site: GTTGACGTTAACGTTAAC at -98 (score 5.7)
  etfB (Shewmr4_1352): electron transfer flavoprotein, beta subunit
  etfA (Shewmr4_1353): electron transfer flavoprotein, alpha subunit
